METAP1 (Homo sapiens): relations recorded in HumanCyc
These relations were computed from reaction records, so a cited paper may support only one of the underlying steps.

METAP1 catalyses a step that precedes the step catalysed by MARS1 [PMID 7644482, 11714285, 16274222, 17114291, 17636946]; MARS2 [PMID 16274222]; MAT1A [PMID 7644482, 8770875, 9175157, 9482646, 10514445, 10644686 and 4 more]; MAT2A [PMID 7644482, 9175157, 10514445, 10644686, 12163696, 16274222 and 2 more]; MAT2B [PMID 7644482, 9175157, 10514445, 10644686, 12163696, 16274222 and 2 more].